monomethylarsonous acid
Danio rerio, Comparative Toxicogenomics Database, MeSH C406082

Interactions in context:
- [AS3MT protein results in increased methylation of sodium arsenite] which results in increased abundance of monomethylarsonous acid (PMID 22575231)

Effects on cell and tissue processes:
- [sodium arsenite results in increased response to arsenic-containing substance] which results in increased abundance of monomethylarsonous acid, in Intestines (PMID 22575231)
